EC 4.3.3.2: strictosidine synthase (BRENDA) (part 1 of 3)
KEGG pathways: Biosynthesis of secondary metabolites; Indole alkaloid biosynthesis
MetaCyc pathways: secologanin and strictosidine biosynthesis

Kutchan, T.M.; Bock, A.; Dittrich, H. Heterologous expression of the plant proteins strictosidine synthase and berberine bridge enzyme in insect cell culture (1994), Phytochemistry, 35, 353-360.
Organisms: Rauvolfia serpentina
Natural substrates and products: tryptamine + secologanin -> 3-alpha(S)-strictosidine
Inhibitors (-): tryptamine (inhibitory above 0.7 mM)
KM: 1 mM for tryptamine; 1 mM for secologanin
Specific activity: 3.72 µmol/min/mg (purified enzyme)
pH optimum: 6.5
Temperature optimum: 55 °C
Cloning: expressed in Sf9 cells using the Bacullovirus system, enzyme is secreted into the medium
Purification: from serum free medium of transformed Sf9 cells

Treimer, J.F.; Zenk, M.H. Purification and properties of strictosidine synthase, the key enzyme in indole alkaloid formation (1979), Eur. J. Biochem., 101, 225-233.
Organisms: Amsonia orientalis, Amsonia salicifolia, Amsonia tabernaemontana, Catharanthus longifolius, Catharanthus pusillus, Catharanthus trichophyllus, Ervatamia divaricatum, Ochrosia elliptica, Rauvolfia verticillata, Rauvolfia vomitoria, Stemmadenia tomentosa var. palmeri, Vinca major, Vinca minor, Voacanga africana, Catharanthus roseus
Protein: i.e. Vinca rosea [Catharanthus roseus]
Natural substrates and products: tryptamine + secologanin -> 3-alpha(S)-strictosidine (involved in synthesis of monoterpenoid indole alkaloides) [Catharanthus roseus, Amsonia salicifolia, Catharanthus pusillus, Catharanthus trichophyllus, Rauvolfia vomitoria, Amsonia orientalis, Vinca major, Rauvolfia verticillata, Vinca minor, Amsonia tabernaemontana, Catharanthus longifolius, Ervatamia divaricatum, Ochrosia elliptica, Stemmadenia tomentosa var. palmeri, Voacanga africana]
Substrates and products: 5-fluorotryptamine + secologanin -> ? (6% of the activity with trypamine) [Catharanthus roseus]; 5-hydroxytryptamine + secologanin -> ? (4% of the activity with trypamine) [Catharanthus roseus]; 6-hydroxytryptamine + secologanin -> ? (9% of the activity with trypamine) [Catharanthus roseus]; 7-fluorotryptamine + secologanin -> ? (8% of the activity with trypamine) [Catharanthus roseus]; 7-methyltryptamine + secologanin -> ? (15% of the activity with trypamine) [Catharanthus roseus]; tryptamine + 2'-O-methylsecologanin -> ? [Catharanthus roseus]; tryptamine + 3'-O-methylsecologanin -> ? [Catharanthus roseus]; tryptamine + dihydrosecologanin -> ? [Catharanthus roseus]; tryptamine + secologanin -> 3-alpha(S)-strictosidine [Amsonia salicifolia, Catharanthus pusillus, Catharanthus trichophyllus, Rauvolfia vomitoria, Amsonia orientalis, Vinca major, Rauvolfia verticillata, Vinca minor, Amsonia tabernaemontana, Catharanthus longifolius, Ervatamia divaricatum, Ochrosia elliptica, Stemmadenia tomentosa var. palmeri, Voacanga africana]; tryptamine + secologanin -> 3-alpha(S)-strictosidine (highly specific) [Catharanthus roseus]
Inhibitors (-): no inhibition with secologanin [Catharanthus roseus]; p-chloromercuribenzoate [Amsonia orientalis, Amsonia salicifolia, Catharanthus roseus, Ochrosia elliptica, Rauvolfia vomitoria, Stemmadenia tomentosa var. palmeri, Vinca major, Voacanga africana]; tryptamine (inhibitory above 1.2 mM) [Catharanthus roseus]
KM: 2.3 mM for tryptamine (pH 7.0, 35°C) [Catharanthus roseus]; 3.4 mM for secologanin (pH 7.0, 35°C) [Catharanthus roseus]; 3.5 mM for dihydrosecologanin (pH 7.0, 35°C) [Catharanthus roseus]; 8 mM for 3'-O-methylsecologanin (pH 7.0, 35°C) [Catharanthus roseus]
Specific activity: 1.07 µmol/min/mg (purified enzyme, pH 7.0, 35°C) [Catharanthus roseus]
Localisation: soluble [Catharanthus roseus]
Source tissue: cell culture [Catharanthus roseus, Amsonia salicifolia, Rauvolfia vomitoria, Amsonia orientalis, Vinca major, Ochrosia elliptica, Stemmadenia tomentosa var. palmeri, Voacanga africana]
Molecular weight: 34000 Da (gel filtration) [Catharanthus roseus]
pH optimum: 6 [Catharanthus roseus, Amsonia orientalis]; 6.8 [Catharanthus roseus]; 6.9 [Catharanthus pusillus]
pH range: 4-8 [Catharanthus roseus]
Temperature optimum: 45 °C [Catharanthus roseus, Amsonia salicifolia, Catharanthus pusillus, Catharanthus trichophyllus, Vinca major, Rauvolfia verticillata, Vinca minor, Amsonia tabernaemontana, Catharanthus longifolius, Ervatamia divaricatum, Ochrosia elliptica, Stemmadenia tomentosa var. palmeri]; 50 °C [Rauvolfia vomitoria, Amsonia orientalis, Voacanga africana]
Stability: high loss of activity on repeated freezing and thawing [Catharanthus roseus]; stable on repeated freezing and thawing [Catharanthus roseus]
Storage: -20°, 1 year, no loss of activity [Catharanthus roseus]

Mizukami, H.; Nordlov, H.; Lee, S.L.; Scott, A.I. Purification and properties of strictosidine synthetase (an enzyme condensing tryptamine and secologanin) from Catharanthus roseus cultured cell (1979), Biochemistry, 18, 3760-3763.
Organisms: Catharanthus roseus
Natural substrates and products: tryptamine + secologanin -> 3-alpha(S)-strictosidine (involved in synthesis of monoterpenoid indole alkaloides)
Substrates and products: tryptamine + secologanin -> 3-alpha(S)-strictosidine
KM: 0.46 mM for secologanin (pH 7.5, 30°C); 0.83 mM for tryptamine (pH 7.5, 30°C)
Specific activity: 0.35 µmol/min/mg (purified enzyme, pH 7.5, 30°C)
Source tissue: cell culture
Molecular weight: 38000 Da (gel filtration)
pH optimum: 5-7.5
Storage: -20°C, 1 week, 50% loss of activity; 4°C, partially purified enzyme, stable for more than one week

Treimer, J.F.; Zenk, M.H. Strictosidine synthase from cell cultrues of Apocynaceae plants (1979), FEBS Lett., 97, 159-162.
Organisms: Amsonia orientalis, Amsonia salicifolia, Catharanthus roseus, Ochrosia elliptica, Rauvolfia vomitoria, Stemmadenia tomentosa var. palmeri, Vinca major, Vinca minor, Voacanga africana
Natural substrates and products: tryptamine + secologanin -> 3-alpha(S)-strictosidine (involved in synthesis of monoterpenoid indole alkaloides) [Catharanthus roseus, Amsonia salicifolia, Rauvolfia vomitoria, Amsonia orientalis, Vinca major, Vinca minor, Ochrosia elliptica, Stemmadenia tomentosa var. palmeri, Voacanga africana]
Substrates and products: tryptamine + secologanin -> 3-alpha(S)-strictosidine [Catharanthus roseus, Amsonia salicifolia, Rauvolfia vomitoria, Amsonia orientalis, Vinca major, Vinca minor, Ochrosia elliptica, Stemmadenia tomentosa var. palmeri, Voacanga africana]
Inhibitors (-): p-chloromercuribenzoate [Amsonia orientalis, Amsonia salicifolia, Catharanthus roseus, Ochrosia elliptica, Rauvolfia vomitoria, Stemmadenia tomentosa var. palmeri, Vinca major, Voacanga africana]
KM: 2.6 mM for secologanin (pH 7.0, 35°C) [Rauvolfia vomitoria]; 5.8 mM for tryptamine (pH 7.0, 35°C) [Rauvolfia vomitoria]
Source tissue: cell culture [Catharanthus roseus, Amsonia salicifolia, Rauvolfia vomitoria, Amsonia orientalis, Vinca major, Ochrosia elliptica, Stemmadenia tomentosa var. palmeri, Voacanga africana]
Subunits: monomer [Catharanthus roseus, Amsonia salicifolia, Rauvolfia vomitoria, Amsonia orientalis, Vinca major, Ochrosia elliptica, Stemmadenia tomentosa var. palmeri, Voacanga africana]
pH optimum: 6.5-7 (slightly higher activity in phosphate than in Tris/HCl buffer) [Amsonia salicifolia]
Temperature optimum: 45-50 °C [Amsonia salicifolia]
Storage: -20°, several months, no loss of activity [Catharanthus roseus, Amsonia salicifolia, Rauvolfia vomitoria, Amsonia orientalis, Vinca major, Ochrosia elliptica, Stemmadenia tomentosa var. palmeri, Voacanga africana]

Pfitzner, U.; Zenk, M.H. Immobilization of strictosidine synthase from Catharanthus cell cultures and preparative synthesis of strictosidine (1982), Planta Med., 46, 10-14.
Organisms: Catharanthus roseus
Natural substrates and products: tryptamine + secologanin -> 3-alpha(S)-strictosidine (involved in synthesis of monoterpenoid indole alkaloides)
Substrates and products: tryptamine + secologanin -> 3-alpha(S)-strictosidine
Inhibitors (-): tryptamine (inhibitory above 1 mM, soluble and immobilized enzyme)
KM: 0.9 mM for tryptamine (immobilized enzyme, pH 6.5, 37°C); 2.1 mM for secologanin (immobilized enzyme, pH 6.5, 37°C); 2.3 mM for tryptamine (soluble enzyme, pH 6.5, 37°C); 3.4 mM for secologanin (soluble enzyme, pH 6.5, 37°C)
Source tissue: cell culture
pH optimum: 6.4 (immobilized enzyme); 6.8 (soluble enzyme)
Thermal stability: 37 °C (immobilized enzyme, half life: 68 d, 6% of initial activity after one year)
Stability: immobilized enzyme is more stable to changes in pH and temperature than soluble enzyme
Storage: 4°C, immobilized enzyme, 2 years, 55% loss of activity
Application: synthesis (immobilized enzyme can be used to synthesize large quantities of 3-alpha(S)-strictosidine, that is a common intermediate in the biosynthesis of indole alkaloids)

Skinner, S.E.; Walton, N.J.; Robins, R.J.; Rhodes, M.J.C. Tryptophan decarboxylase, strictosidine synthase and alkaloid production by Cinchona ledgerinana suspension cultures (1987), Phytochemistry, 26, 721-725.
Organisms: Cinchona calisaya
Protein: transformed with Agrobacterium tumefaciens to enable growth in the absence of exogenous plant growth regulators
Natural substrates and products: tryptamine + secologanin -> 3-alpha(S)-strictosidine (higher activity in dark grown than in light grown cultures); tryptamine + secologanin -> 3-alpha(S)-strictosidine (involved in synthesis of monoterpenoid indole alkaloides)
Substrates and products: tryptamine + secologanin -> 3-alpha(S)-strictosidine
Source tissue: cell culture

Pfitzner, U.; Zenk, M.H. Isoation and immobilization of strictosidine synthase (1987), Methods Enzymol., 136, 342-350.
Organisms: Catharanthus roseus
Natural substrates and products: tryptamine + secologanin -> 3-alpha(S)-strictosidine (involved in synthesis of monoterpenoid indole alkaloides)
Substrates and products: tryptamine + secologanin -> 3-alpha(S)-strictosidine
Specific activity: 2.18 µmol/min/mg (purified enzyme, pH 6.5)
Source tissue: cell culture
Subunits: monomer
pH optimum: 6.4 (immobilized enzyme); 6.8 (soluble enzyme)
pH range: 3-9 (immobilized enzyme); 4-8.5 (soluble enzyme)
Thermal stability: 37 °C (immobilized enzyme, half life: 68 d, 6% of initial activity after one year)
Stability: immobilized enzyme is more stable to changes in pH and temperature than soluble enzyme
Application: synthesis (immobilized enzyme can be used to synthesize large quantities of 3-alpha(S)-strictosidine, that is a common intermediate in the biosynthesis of indole alkaloids)

Hampp, N.; Zenk, M.H. Homogeneous strictosidine synthase from cell suspension cultures of Rauvolfia serpentina (1988), Phytochemistry, 27, 3811-3815.
Organisms: Rauvolfia serpentina
Natural substrates and products: tryptamine + secologanin -> 3-alpha(S)-strictosidine (involved in synthesis of monoterpenoid indole alkaloides)
Substrates and products: tryptamine + secologanin -> 3-alpha(S)-strictosidine
KM: 4 mM for tryptamine; 4 mM for secologanin
kcat: 4.5 s-1 for secologanin (in reaction with tryptamine)
Specific activity: 11.04 µmol/min/mg (purified enzyme)
Source tissue: cell culture
Post-translational modification: glycoprotein (glucose, mannose and xylose bound to enzyme)
Subunits: monomer (1 * 35000, SDS-PAGE)
Molecular weight: 30000 Da (gel filtration); 35000 Da (SDS-PAGE)
pH optimum: 6.5
pH range: 5-8 (50% activity)
Temperature optimum: 45 °C
Thermal stability: 37 °C (immobilized enzyme, half life: 100 d)
Stability: immobilized enzyme is more stable to changes in pH and temperature than soluble enzyme
Storage: -20°C, 1000 d, 50% loss of activity; 4°C, 300 d, 50% loss of activity
Organic solvents: no loss of activity with 5% PEG, dimethylformamide, acetone, ethanol or DMSO

Pennings, E.J.M.; Van den Bosch, R.A.; Van der Heijden, R.; Stevens, L.H.; Duine, J.A.; Verpoorte, R. Assay of trictosidine synthase from plant cell cultures by high-performance liquid chromatography (1989), Anal. Biochem., 176, 412-415.
Organisms: Catharanthus roseus, Tabernaemontana orientalis
Natural substrates and products: tryptamine + secologanin -> 3-alpha(S)-strictosidine (involved in synthesis of monoterpenoid indole alkaloides) [Catharanthus roseus, Tabernaemontana orientalis]
Substrates and products: tryptamine + secologanin -> 3-alpha(S)-strictosidine [Catharanthus roseus, Tabernaemontana orientalis]
Source tissue: cell culture [Catharanthus roseus]
Storage: -20°C, stable for at least 2 months [Catharanthus roseus]

Roessner, C.A.; Devagupta, R.; Hasan, M.; Williams, H.J.; Scott, A.I. Purification of an indole alkaloid biosynthetic enzyme, strictosidine synthase, from a recombinant strain of Escherichia coli (1992), Protein Expr. Purif., 3, 295-300.
Organisms: Catharanthus roseus
Natural substrates and products: tryptamine + secologanin -> 3-alpha(S)-strictosidine (involved in synthesis of monoterpenoid indole alkaloides)
Substrates and products: tryptamine + secologanin -> 3-alpha(S)-strictosidine
Source tissue: cell culture; leaf
Subunits: monomer
Molecular weight: 31000 Da (isoform III, gel filtration); 41500 Da (isoform III, SDS-PAGE)

Bracher, D.; Kutchan, T.M. Strictosidine synthase from Rauvolfia serpentina: analysis of a gene involved in indole alkaloid biosynthesis (1992), Arch. Biochem. Biophys., 294, 717-723.
Organisms: Rauvolfia mannii, Rauvolfia serpentina
Natural substrates and products: tryptamine + secologanin -> 3-alpha(S)-strictosidine (involved in synthesis of monoterpenoid indole alkaloides) [Rauvolfia serpentina, Rauvolfia mannii]
Substrates and products: tryptamine + secologanin -> 3-alpha(S)-strictosidine [Rauvolfia serpentina, Rauvolfia mannii]
Source tissue: flower (low activity) [Rauvolfia serpentina]; leaf [Rauvolfia serpentina]; root [Rauvolfia serpentina]; stem (low activity) [Rauvolfia serpentina]
Cloning: expressed in Nicotiana plumbaginifolia cultured cells [Rauvolfia serpentina]

Stevens, L.H.; Giroud, C.; Pennings, E.J.M.; Verpoorte, R. Purification and characterization of strictosidine synthase from a suspension culture of Cinchona robusta (1993), Phytochemistry, 33, 99-106.
Organisms: Catharanthus roseus, Cinchona robusta
Natural substrates and products: tryptamine + secologanin -> 3-alpha(S)-strictosidine (involved in synthesis of monoterpenoid indole alkaloides) [Cinchona robusta, Catharanthus roseus]
Substrates and products: 5-methoxytryptamine + secologanin -> 10-methoxystrictosidine (10% of activity) [Cinchona robusta]; 5-methoxytryptamine is not utilized [Catharanthus roseus]; tryptamine + secologanin -> 3-alpha(S)-strictosidine [Cinchona robusta, Catharanthus roseus]
Inhibitors (-): 3-alpha(S)-strictosidine [Cinchona robusta]; chinconine [Cinchona robusta]; cinchonidine [Cinchona robusta]; corynantheal [Cinchona robusta]; Cu2+ [Cinchona robusta]; Dihydroquinine [Cinchona robusta]; no substrate inhibition [Catharanthus roseus, Cinchona robusta]; quinidine [Cinchona robusta]; Quinine [Cinchona robusta]; Tris [Cinchona robusta]
Ki: 0.007 mM for Quinine [Cinchona robusta]
KM: 0.002 mM for tryptamine (isoform I b) [Cinchona robusta]; 0.003 mM for tryptamine (isoform II b) [Cinchona robusta]; 0.008 mM for tryptamine (isoform I a) [Cinchona robusta]; 0.015 mM for tryptamine (isoform II a) [Cinchona robusta]
Source tissue: cell culture [Cinchona robusta, Catharanthus roseus]
Post-translational modification: glycoprotein [Catharanthus roseus]; glycoprotein (all isoforms) [Cinchona robusta]
Molecular weight: 33000 Da (SDS-PAGE, isoform I b and II b) [Cinchona robusta]; 35000 Da (SDS-PAGE, isoforms I a and II a) [Cinchona robusta]
pH optimum: 6-8.5 [Cinchona robusta]
pH range: 5.5-9.5 (50% activity) [Cinchona robusta]
Purification: hydrophobic interaction chromatography used for purification [Cinchona robusta]

de Waal, A.; Meijer, A.H.; Verpoorte, R. Strictosidine synthase from Catharanthus roseus: purification and characterization of multiple forms (1995), Biochem. J., 306, 571-580.
Organisms: Catharanthus roseus
Natural substrates and products: tryptamine + secologanin -> 3-alpha(S)-strictosidine
Activators (+): bovine serum albumin (1 mg/ml stimulates activity)
Inhibitors (-): no substrate inhibition
KM: 0.009 mM for tryptamine (pH 6.8, 30°C)
Specific activity: 31.62 µmol/min/mg (purified enzyme, pH 6.8, 30°C)
Source tissue: cell culture; leaf; seed
Post-translational modification: glycoprotein (all isoforms, mannose bound to enzyme)
pH optimum: 6
pH range: 5-7.5 (50% activity)
Stability: unstable when highly diluted, 1 M sucrose or 1 mg/ml bovine serum albumin stabilizes activity
Purification: six isoforms purified

Hallard, D.; Van der Heijden, R.; Verpoorte, R.; Lopes Cardoso, M.I.; Pasquali, G.; Memelink, J.; Hoge, J.H.C. Suspension cultured transgenic cells of Nicotiana tabacum expressing tryptophan decarboxylase and strictosidine synthase cDNAs from Catharanthus roseus produce strictosidine upon secologanin feeding. (1997), Plant Cell Rep., 17, 50-54.
Organisms: Catharanthus roseus
Natural substrates and products: tryptamine + secologanin -> 3-alpha(S)-strictosidine
Cloning: expressed in Nicotiana plumbaginifolia cultured cells

Canel, C.; Lopes-Cardoso, M.I.; Whitmer, S.; van der Fits, L.; Pasquali, G.; van der Heijden, R.; Hoge, J.H.; Verpoorte, R. Effects of over-expression of strictosidine synthase and tryptophan decarboxylase on alkaloid production by cell cultures of Catharanthus roseus (1998), Planta, 205, 414-419.
Organisms: Catharanthus roseus
Protein: STR1 (P18417) (transformed with Agrobacterium tumefaciens to enable growth in the absence of exogenous plant growth regulators)
Natural substrates and products: tryptamine + secologanin -> 3-alpha(S)-strictosidine (involved in synthesis of monoterpenoid indole alkaloides)
Substrates and products: tryptamine + secologanin -> 3-alpha(S)-strictosidine

Pasquali, G.; Erven, A.S.; Ouwerkerk, P.B.; Menke, F.L.; Memelink, J. The promoter of the strictosidine synthase gene from periwinkle confers elicitor-inducible expression in transgenic tobacco and binds nuclear factors GT-1 and GBF (1999), Plant Mol. Biol., 39, 1299-1310.
Organisms: Catharanthus roseus
Natural substrates and products: tryptamine + secologanin -> 3-alpha(S)-strictosidine (involved in synthesis of monoterpenoid indole alkaloides)
Substrates and products: tryptamine + secologanin -> 3-alpha(S)-strictosidine
Source tissue: leaf
Cloning: expressed in tobacco

Whitmer, S.; van der Heijden, R.; Verpoorte, R. Effect of precursor feeding on alkaloid accumulation by a strictosidine synthase over-expressing transgenic cell line S1 of Catharanthus roseus (2002), Plant Cell Tissue Organ Cult., 69, 85-93.
Organisms: Catharanthus roseus
Natural substrates and products: tryptamine + secologanin -> 3-alpha(S)-strictosidine (involved in synthesis of monoterpenoid indole alkaloides)
Substrates and products: tryptamine + secologanin -> 3-alpha(S)-strictosidine
Source tissue: cell culture
Cloning: overexpressed in host strain

Yamazaki, Y.; Urano, A.; Sudo, H.; Kitajima, M.; Takayama, H.; Yamazaki, M.; Aimi, N.; Saito, K. Metabolite profiling of alkaloids and strictosidine synthase activity in camptothecin producing plants (2003), Phytochemistry, 62, 461-470.
Organisms: Ophiorrhiza pumila
Natural substrates and products: tryptamine + secologanin -> 3-alpha(S)-strictosidine (involved in synthesis of monoterpenoid indole alkaloides)
Substrates and products: tryptamine + secologanin -> 3-alpha(S)-strictosidine
Inhibitors (-): no substrate inhibition
KM: 0.5 mM for tryptamine (hairy root enzyme, 37°C); 0.9 mM for secologanin (hairy root enzyme, 37°C)
Source tissue: no activity in leaf and callus; root; stem

Koepke, J.; Ma, X.; Fritzsch, G.; Michel, H.; Stockigt, J. Crystallization and preliminary X-ray analysis of strictosidine synthase and its complex with the substrate tryptamine (2005), Acta Crystallogr. Sect. D, 61, 690-693.
Organisms: Rauvolfia serpentina
Substrates and products: tryptamine + secologanin -> 3alpha(S)-strictosidine
Crystal structure: crystals of free STR1 and co-crystallization of STR1 and tryptamine, 2.95 A and 2.38 A under cryoconditions, crystal growing by hanging drop vapor diffusion, 302-304 K, 0.8 M potassium sodium tartrate tetrahydrate, pH 7.5 - 8.0, multiple wavelength anomalous dispersion method
Cloning: cloned with His-tag, expression in Escherichia coli strain M15, after expression and Ni-NTA column removed by DAPase
Purification: Ni-NTA column, Mono Q column, concentration to 10 mg/ml in 10 mM Tris-HCl pH 8.0 before crystallization
Application: medicine (anti-arrhythmic ajmaline agents); synthesis (involved in the biosynthesis of almost all plant monoterpenoid indole alkaloids)
Names used: STR1

Ma, X.; Koepke, J.; Fritzsch, G.; Diem, R.; Kutchan, T.M.; Michel, H.; Stockigt, J. Crystallization and preliminary X-ray crystallographic analysis of strictosidine synthase from Rauvolfia: the first member of a novel enzyme family (2004), Biochim. Biophys. Acta, 1702, 121-124.
Organisms: Rauvolfia serpentina
Substrates and products: tryptamine + secologanin -> 3alpha(S)-strictosidine
Molecular weight: 35300 Da (calculated, SDS-PAGE)
Crystal structure: 2.95 A under cryoconditions, crystal growing by hanging drop vapor diffusion, 303 K, 0.8 M potassium sodium tartrate tetrahydrate,pH 7.5 - 8.0
Cloning: cloned with His-tag, expression in Escherichia coli strain M15, after expression and Ni-NTA column removed by DAPase
Application: medicine (anti-cancer, anti-hypertensive, anti-malaria and anti-arrhythmic ajmaline agents); synthesis (involved in the biosynthesis of almost all plant monoterpenoid indole alkaloids)
Names used: STR1

McCoy, E.; Galan, M.C.; O'Connor S.E. Substrate specificity of strictosidine synthase (2006), Bioorg. Med. Chem. Lett., 16, 2475-2478.
Organisms: Escherichia coli
Substrates and products: 2-(1-benzothien-3-yl)ethanamine + secologanin -> (4S,5R,6S)-4-[(S)-1-(1,2,3,4-tetrahydro-benzo[4,5]thieno[2,3-c]pyridin-1-yl)methyl]-6-((2S,3R,4S,5S,6R)-3,4,5-trihydroxy-6-hydroxymethyl-tetrahydro-pyran-2-yloxy)-5-vinyl-5,6-dihydro-4H-pyran-3-carboxylic acid methyl ester + H2O; 2-(4-fluoro-1H-indol-3-yl)ethanamine + secologanin -> (4S,5R,6S)-4-((S)-5-fluoro-2,3,4,9-tetrahydro-1H-b-carbolin-1-ylmethyl)-6-((2S,3R,4S,5S,6R)-3,4,5-trihydroxy-6-hydroxymethyl-tetrahydro-pyran-2-yloxy)-5-vinyl-5,6-dihydro-4H-pyran-3-carboxylic acid methyl ester + H2O; 2-(4-methyl-1H-indol-3-yl)ethanamine + secologanin -> (4S,5R,6S)-4-((S)-5-methyl-2,3,4,9-tetrahydro-1H-b-carbolin-1-ylmethyl)-6-((2S,3R,4S,5S,6R)-3,4,5-trihydroxy-6-hydroxymethyl-tetrahydro-pyran-2-yloxy)-5-vinyl-5,6-dihydro-4H-pyran-3-carboxylic acid methyl ester + H2O; 2-(5-fluoro-1H-indol-3-yl)ethanamine + secologanin -> (4S,5R,6S)-4-((S)-6-fluoro-2,3,4,9-tetrahydro-1H-b-carbolin-1-ylmethyl)-6-((2S,3R,4S,5S,6R)-3,4,5-trihydroxy-6-hydroxymethyl-tetrahydro-pyran-2-yloxy)-5-vinyl-5,6-dihydro-4H-pyran-3-carboxylic acid methyl ester + H2O; 2-(6-fluoro-1H-indol-3-yl)ethanamine + secologanin -> (4S,5R,6S)-4-((S)-7-fluoro-2,3,4,9-tetrahydro-1H-b-carbolin-1-ylmethyl)-6-((2S,3R,4S,5S,6R)-3,4,5-trihydroxy-6-hydroxymethyl-tetrahydro-pyran-2-yloxy)-5-vinyl-5,6-dihydro-4H-pyran-3-carboxylic acid methyl ester + H2O; 2-(7-fluoro-1H-indol-3-yl)ethanamine + secologanin -> (4S,5R,6S)-4-((S)-8-fluoro-2,3,4,9-tetrahydro-1H-b-carbolin-1-ylmethyl)-6-((2S,3R,4S,5S,6R)-3,4,5-trihydroxy-6-hydroxymethyl-tetrahydro-pyran-2-yloxy)-5-vinyl-5,6-dihydro-4H-pyran-3-carboxylic acid methyl ester + H2O; 2-(7-methyl-1H-indol-3-yl)ethanamine + secologanin -> (4S,5R,6S)-4-((S)-8-methyl-2,3,4,9-tetrahydro-1H-b-carbolin-1-ylmethyl)-6-((2S,3R,4S,5S,6R)-3,4,5-trihydroxy-6-hydroxymethyl-tetrahydro-pyran-2-yloxy)-5-vinyl-5,6-dihydro-4H-pyran-3-carboxylic acid methyl ester + H2O; 2-benzofuran-3-yl-ethylamine + secologanin -> (4S,5R,6S)-4-[(S)-1-(1,2,3,4-tetrahydro-benzo[4,5]furo[2,3-c]pyridin-1-yl)methyl]-6-((2S,3R,4S,5S,6R)-3,4,5-trihydroxy-6-hydroxymethyl-tetrahydro-pyran-2-yloxy)-5-vinyl-5,6-dihydro-4H-pyran-3-carboxylic acid methyl ester + H2O; 3-(2-aminoethyl)-1H-indol-5-ol + secologanin -> (4S,5R,6S)-4-((S)-6-hydroxy-2,3,4,9-tetrahydro-1H-b-carbolin-1-ylmethyl)-6-((2S,3R,4S,5S,6R)-3,4,5-trihydroxy-6-hydroxymethyl-tetrahydro-pyran-2-yloxy)-5-vinyl-5,6-dihydro-4H-pyran-3-carboxylic acid methyl ester + H2O; tryptophan, phenylethylamine, tyramine and pyrrole cannot subsitute for tryptamine, overview on substituted tryptamines; tryptamine + secologanin -> 3-alpha(S)-strictosidine + H2O
KM: 0.0071 mM for 2-(5-fluoro-1H-indol-3-yl)ethanamine (HPLC, neutral pH, micromolar to low millimolar substrate concentrations); 0.0074 mM for tryptamine (HPLC, neutral pH, micromolar to low millimolar substrate concentrations); 0.0077 mM for 2-benzofuran-3-yl-ethylamine (HPLC, neutral pH, micromolar to low millimolar substrate concentrations); 0.0089 mM for 2-(6-fluoro-1H-indol-3-yl)ethanamine (HPLC, neutral pH, micromolar to low millimolar substrate concentrations); 0.013 mM for 2-(7-fluoro-1H-indol-3-yl)ethanamine (HPLC, neutral pH, micromolar to low millimolar substrate concentrations); 0.042 mM for 2-(4-fluoro-1H-indol-3-yl)ethanamine (HPLC, neutral pH, micromolar to low millimolar substrate concentrations); 0.08 mM for 2-(4-methyl-1H-indol-3-yl)ethanamine (HPLC, neutral pH, micromolar to low millimolar substrate concentrations); 0.198 mM for 2-(7-methyl-1H-indol-3-yl)ethanamine (HPLC, neutral pH, micromolar to low millimolar substrate concentrations); 1.2 mM for 3-(2-aminoethyl)-1H-indol-5-ol (HPLC, neutral pH, micromolar to low millimolar substrate concentrations)
kcat: 0.0016 s-1 for 3-(2-aminoethyl)-1H-indol-5-ol (HPLC, neutral pH, micromolar to low millimolar substrate concentrations); 0.0018 s-1 for 2-(7-fluoro-1H-indol-3-yl)ethanamine (HPLC, neutral pH, micromolar to low millimolar substrate concentrations); 0.0031 s-1 for 2-(4-methyl-1H-indol-3-yl)ethanamine (HPLC, neutral pH, micromolar to low millimolar substrate concentrations); 0.0038 s-1 for 2-benzofuran-3-yl-ethylamine (HPLC, neutral pH, micromolar to low millimolar substrate concentrations); 0.0048 s-1 for 2-(7-methyl-1H-indol-3-yl)ethanamine (HPLC, neutral pH, micromolar to low millimolar substrate concentrations); 0.0072 s-1 for 2-(5-fluoro-1H-indol-3-yl)ethanamine (HPLC, neutral pH, micromolar to low millimolar substrate concentrations); 0.0093 s-1 for 2-(6-fluoro-1H-indol-3-yl)ethanamine (HPLC, neutral pH, micromolar to low millimolar substrate concentrations); 0.015 s-1 for tryptamine (HPLC, neutral pH, micromolar to low millimolar substrate concentrations); 0.058 s-1 for 2-(4-fluoro-1H-indol-3-yl)ethanamine (HPLC, neutral pH, micromolar to low millimolar substrate concentrations)
Application: medicine (anti-cancer and anti-hypertensive agents)

Ma, X.; Panjikar, S.; Koepke, J.; Loris, E.; Stockigt, J. The Structure of Rauvolfia serpentina Strictosidine Synthase Is a Novel Six-Bladed {beta}-Propeller Fold in Plant Proteins (2006), Plant Cell, 18, 907-920.
Organisms: Rauvolfia serpentina
Protein: STR1 (P68175)
Substrates and products: 5,6-dihydroxytryptamine -> ?; 5-fluorotryptamine -> ?; 6-fluorotryptamine -> ?; 6-methoxytryptamine -> ?; 7-methyltryptamine -> ?; serotonin -> ?; tryptamine + secologanin -> 3alpha(S)-strictosidine
Inhibitors (-): 2,4-dinitrofluorobenzene (5 mM, no inactivation after 30 min and 15% inactivation after 120 min in Tris-HCl, pH 8.0); 4-(2-aminoethyl)-benzenesulfonyl fluoride (4 mM, 4% inactivation after 30 min and 12% inactivation after 120 min in 100 mM potassium phosphate buffer, pH 7.0); diethylpyrocarbonate (1 mM, 49% inactivation after 30 min and 63% inactivation after 120 min in 100 mM potassium phosphate, pH 6.0); no inactivation by phenylmethanesulfonyl fluoride, L-chloro-3-(4-tosyl-amido)-4-phenyl-2-butanone and L-chloro-3-(4-tosyl-amido)-7-amino-2-heptanone after 30 and 120 min in 100 mM potassium phosphate buffer, pH 7.0; N,N'-dicyclohexylcarbodiimide (0.05 mM, complete inactivation after 30 min in MES, pH 6.0); N-Acetylimidazole (10 mM, 5% inactivation after 30 min and 12% inactivation after 120 min in Tris-HCl, pH 8.0); N-ethyl-5-phenylisoxazolium-3'-sulfonate (1 mM leads to 48% inactivation after 30 min and 53% inactivation after 120 min in MES, pH 6.0, 5 mM leads to 80% inactivation after 30 min and 100% inactivation after 120 min in MES, pH 6.0); p-chlormercuribenzoate (1 mM, 34% inactivation after 30 min and 35% inactivation after 120 min in 100 mM potassium phosphate, pH 6.0)
KM: 0.0054 mM for tryptamine (E309A, pH 7.0, 35°C, 15 min); 0.0062 mM for tryptamine (wild type, pH 7.0, 35°C, 15 min); 0.0079 mM for tryptamine (H307A, pH 7.0, 35°C, 15 min); 0.0172 mM for tryptamine (Y151F, pH 7.0, 35°C, 15 min); 0.039 mM for secologanin (wild type, pH 7.0, 35°C, 15 min); 0.044 mM for secologanin (Y151F, pH 7.0, 35°C, 15 min); 0.095 mM for secologanin (E309A, pH 7.0, 35°C, 15 min); 5.07 mM for secologanin (H307A, pH 7.0, 35°C, 15 min)
Variants: E309A (mutant with 25% decrease of kcat); H307A (mutant with 130-fold increase of Km for secologanin); Y151F (mutant with 2.8-fold increase of Km for tryptamin)
Crystal structure: crystals of free STR1 and co-crystallization of STR1 with each tryptamine and secologanin, crystal growing by hanging drop vapor diffusion, 302-304 K, 0.8 M potassium sodium tartrate tetrahydrate, pH 7.5 - 8.0, combined multiple wavelength anomalous dispersion and molecular replacement methods
Cloning: cloned with His-tag, expression in Escherichia coli strain M15, after expression and Ni-NTA column removed by DAPase
Application: medicine (anti-arrhythmic heart disorders, ajmaline agents); synthesis (involved in the biosynthesis of almost all plant monoterpenoid indole alkaloids)
Names used: STR1

Chen, S.; Galan, M.C.; Coltharp, C.; OConnor, S.E. Redesign of a central enzyme in alkaloid biosynthesis (2006), Chem. Biol., 13, 1137-1141.
Organisms: Catharanthus roseus
Natural substrates and products: 3-alpha(S)-strictosidine + H2O -> tryptamine + secologanin
Variants: D177A (mutant engineered for redesigning the substrate specificity); E277G (mutant engineered for redesigning the substrate specificity); F232T (mutant engineered for redesigning the substrate specificity); F314A (mutant engineered for redesigning the substrate specificity); F330L (mutant engineered for redesigning the substrate specificity); H283A (mutant engineered for redesigning the substrate specificity); H313N (mutant engineered for redesigning the substrate specificity); L329G (mutant engineered for redesigning the substrate specificity); Q282A (mutant engineered for redesigning the substrate specificity); S275G (mutant engineered for redesigning the substrate specificity); V182G (mutant engineered for redesigning the substrate specificity); W153F (mutant engineered for redesigning the substrate specificity); Y109H (mutant engineered for redesigning the substrate specificity); Y155A (mutant engineered for redesigning the substrate specificity)
pH optimum: 6.8 (HPLC activity assay)
Temperature optimum: 30 °C (HPLC activity assay)
Cloning: for expression in Escherichia coli BL21DE3 cells
Purification: by one-step affinity purification using a amylose column
Application: biotechnology (redesigning the substrate specificity of strictosidine synthase is an important step toward re-engineering the TIA pathway to produce products with novel or improved biological properties)
Names used: str; strictosidine synthase